A lipid-related gene of Caenorhabditis elegans (LIPID MAPS Proteome Database).

Function: Binds medium- and long-chain acyl-CoA esters with very high affinity and may function as an intracellular carrier of acyl-CoA esters. {ECO:0000250}.
Similarity: Belongs to the ACBP family. {ECO:0000305}.
Similarity: Contains 1 ACB (acyl-CoA-binding) domain. {ECO:0000255 PROSITE-ProRule:PRU00573}.
GO function: fatty-acyl-CoA binding (IEA); lipid binding (IEA)
GO process: lipid storage (IMP); transport (IEA)
Domains: Acyl-CoA-binding protein, ACBP; Acyl-CoA-binding protein, ACBP, conserved site; FERM/acyl-CoA-binding protein, 3-helical bundle

Together, these records describe acbp-3, Protein ACBP-3 (Caenorhabditis elegans).